UMP biosynthesis via de novo pathway in Sodalis glossinidius (strain morsitans)

Class: Pyrimidine metabolism

Sub-pathway: (S)-dihydroorotate from bicarbonate
Step 2 of 3: Aspartate carbamoyltransferase catalytic subunit, gene pyrB (SG2115), UniProt Q2NR35, EC 2.1.3.2
  carbamoyl phosphate + L-aspartate = N-carbamoyl-L-aspartate + phosphate + H(+) [RHEA:20013]
  Function: Catalyzes the condensation of carbamoyl phosphate and aspartate to form carbamoyl aspartate and inorganic phosphate, the committed step in the de novo pyrimidine nucleotide biosynthesis pathway.
  Evidence for the pathway: by sequence model

Sub-pathway: orotate from (S)-dihydroorotate (quinone route)
Step 1 of 1: Dihydroorotate dehydrogenase (quinone), gene pyrD (SG1018), UniProt Q2NU82, EC 1.3.5.2
  (S)-dihydroorotate + a quinone = orotate + a quinol [RHEA:30187]
  Cofactors: FMN
  Location: Cell membrane; Peripheral membrane protein
  Evidence for the pathway: by sequence model

Sub-pathway: UMP from orotate
Step 2 of 2: Orotidine 5'-phosphate decarboxylase, gene pyrF (SG1414), UniProt Q2NT36, EC 4.1.1.23
  orotidine 5'-phosphate + H(+) = UMP + CO2 [RHEA:11596]
  Function: Catalyzes the decarboxylation of orotidine 5'-monophosphate (OMP) to uridine 5'-monophosphate (UMP).
  Evidence for the pathway: by sequence model
